A compound

## Properties
Formula: C9H15N5O6
Exact mass: 289.1022
Mol weight: 289.2453

The compound described above: 2-Amino-4-oxo-6-(1',2',3'-trihydroxypropyl)-diquinoid-7,8-dihydroxypterin
KEGG compound C05253

## Cross-references
PubChem: 7641
NIKKAJI: J2.755.076B
